One subsystem of iMM904, a genome-scale metabolic model of Saccharomyces cerevisiae S288C: 44 reactions and 39 genes.

reaction | equation | compartment | EC | gene rule | PMID
Choline kinase | ATP + Choline → ADP + Choline phosphate + H+ | cytosol | 2.7.1.32 | CKI1 | -
Choline phosphate cytididyltransferase | Choline phosphate + CTP + H+ → CDPcholine + Diphosphate | cytosol | 2.7.7.15 | PCT1 | -
Diacylglycerol cholinephosphotransferase  yeast specific | 0.01 1 2 Diacylglycerol yeast specific + CDPcholine → CMP + H+ + 0.01 Phosphatidylcholine yeast specific | cytosol | - | CPT1 or EPT1 | -
CDP Diacylglycerol synthetase  yeast specific  mitochondrial | CTP + H+ + 0.01 Phosphatidate yeast specific ⇌ 0.01 CDPdiacylglycerol yeast specific + Diphosphate | mitochondria | - | CDS1 | -
CDP diacylglycerol  serine O phosphatidyltransferae  yeast specific  mitochondrial | 0.01 CDPdiacylglycerol yeast specific + Glycerol 3-phosphate ⇌ CMP + H+ + 0.01 Phosphatidylglycerophosphate yeast specific | mitochondria | - | PGS1 | -
Phosphatidylglycerol phosphate phosphatase A  yeast specific  mitochondrial | H2O + 0.01 Phosphatidylglycerophosphate yeast specific → 0.01 Phosphatidylglycerol yeast specific + Phosphate | mitochondria | - | - | -
Cardiolipin synthase  yeast specific  mitochondrial | 0.01 CDPdiacylglycerol yeast specific + 0.01 Phosphatidylglycerol yeast specific → 0.01 Cardiolipin yeast specific + CMP + H+ | mitochondria | - | CRD1 | -
Phosphatidylserine synthase  yeast specific  mitochondrial | 0.01 CDPdiacylglycerol yeast specific + L-Serine ⇌ CMP + H+ + 0.01 Phosphatidylserine yeast specific | mitochondria | - | CHO1 | -
Phosphatidylserine decarboxylase  yeast specific  mitochondrial | H+ + 0.01 Phosphatidylserine yeast specific → CO2 + 0.01 Phosphatidylethanolamine yeast specific | mitochondria | - | PSD1 | -
Ethanolamine kinase | ATP + Ethanolamine → ADP + Ethanolamine phosphate + H+ | cytosol | 2.7.1.82 | EKI1 | -
Phosphoethanolamine cytidyltransferase | CTP + Ethanolamine phosphate + H+ → CDPethanolamine + Diphosphate | cytosol | 2.7.7.14 | ECT1 | -
Ethanolaminephosphotransferase  yeast specific | 0.01 1 2 Diacylglycerol yeast specific + CDPethanolamine ⇌ CMP + H+ + 0.01 Phosphatidylethanolamine yeast specific | cytosol | - | EPT1 | -
Phosphatidylethanolamine N methyltransferase  yeast specific | S-Adenosyl-L-methionine + 0.01 Phosphatidylethanolamine yeast specific → S-Adenosyl-L-homocysteine + H+ + 0.01 Phosphatidyl N methylethanolamine yeast specific | cytosol | - | CHO2 | -
Methylene fatty acyl phospholipid synthase  yeast specific | S-Adenosyl-L-methionine + 0.01 Phosphatidyl N methylethanolamine yeast specific → S-Adenosyl-L-homocysteine + H+ + 0.01 Phosphatidyl N dimethylethanolamine | cytosol | - | OPI3 | -
Phosphatidyl N methylethanolamine N methyltransferase  yeast specific | S-Adenosyl-L-methionine + 0.01 Phosphatidyl N dimethylethanolamine → S-Adenosyl-L-homocysteine + H+ + 0.01 Phosphatidylcholine yeast specific | cytosol | - | OPI3 | -
Glycerol 3 phosphate acyltransferase  glycerol 3 phosphate   yeast specific | 0.02 Decanoyl-CoA (n-C10:0CoA) + 0.06 Dodecanoyl-CoA (n-C12:0CoA) + Glycerol 3-phosphate + 0.17 Hexadecenoyl-CoA (n-C16:1CoA) + 0.09 Octadecynoyl CoA n C182CoA + 0.24 Octadecenoyl-CoA (n-C18:1CoA) + 0.27 Palmitoyl-CoA (n-C16:0CoA) + 0.05 Stearoyl-CoA (n-C18:0CoA) + 0.1 Tetradecanoyl-CoA (n-C14:0CoA) → 0.01 1 Acyl sn glycerol 3 phosphate + CoA | cytosol | - | GPT2 or SCT1 | -
1 Acyl glycerol 3 phosphate acyltransferase  yeast specific | 0.01 1 Acyl sn glycerol 3 phosphate + 0.02 Decanoyl-CoA (n-C10:0CoA) + 0.06 Dodecanoyl-CoA (n-C12:0CoA) + 0.17 Hexadecenoyl-CoA (n-C16:1CoA) + 0.09 Octadecynoyl CoA n C182CoA + 0.24 Octadecenoyl-CoA (n-C18:1CoA) + 0.27 Palmitoyl-CoA (n-C16:0CoA) + 0.05 Stearoyl-CoA (n-C18:0CoA) + 0.1 Tetradecanoyl-CoA (n-C14:0CoA) → CoA + 0.01 Phosphatidate yeast specific | cytosol | - | SLC1 or unknown gene | -
Diacylglycerol pyrophosphate phosphatase  yeast specific | H2O + 0.01 Phosphatidate yeast specific → 0.01 1 2 Diacylglycerol yeast specific + Phosphate | cytosol | - | LPP1 or DPP1 | -
CDP Diacylglycerol synthetase  yeast specific | CTP + H+ + 0.01 Phosphatidate yeast specific ⇌ 0.01 CDPdiacylglycerol yeast specific + Diphosphate | cytosol | - | CDS1 | -
Phosphatidylinositol synthase  yeast specific | 0.01 CDPdiacylglycerol yeast specific + Myo-Inositol → CMP + H+ + 0.01 Phosphatidyl 1D myo inositol yeast specific | cytosol | - | PIS1 | -
1 phosphatidylinositol 3 kinase  yeast specific | ATP + 0.01 Phosphatidyl 1D myo inositol yeast specific → ADP + H+ + 0.01 Phosphatidyl 1D myo 3 inositol yeast specific | cytosol | - | TOR2 or VPS34 or TOR1 | -
Phosphatidylinositol 3 phosphate 4 kinase  yeast specific | ATP + 0.01 Phosphatidyl 1D myo 3 inositol yeast specific → ADP + H+ + 0.01 Phosphatidyl 1D myo inositol 3 4 bisphosphate yeast specific | cytosol | - | - | -
Phosphatidylinositol 3 phosphate 5 kinase  yeast specfic | ATP + 0.01 Phosphatidyl 1D myo 3 inositol yeast specific → ADP + H+ + 0.01 1 Phosphatidyl D myo inositol 3 5 bisphosphate yeast specific | cytosol | - | FAB1 | -
1 phosphatidylinositol 3 5 bisphosphate 5 phosphatase  yeast specific | H2O + 0.01 1 Phosphatidyl D myo inositol 3 5 bisphosphate yeast specific → Phosphate + 0.01 Phosphatidyl 1D myo 3 inositol yeast specific | cytosol | - | INP52 or INP53 or SAC1 | -
Phosphatidylinositol 4 kinase  yeast specific | ATP + 0.01 Phosphatidyl 1D myo inositol yeast specific → ADP + H+ + 0.01 Phosphatidyl 1D myo 4 inositol yeast specific | cytosol | - | PIK1 or STT4 | -
Phosphatidylinositol 4 phosphate 5 kinase  yeast specfic | ATP + 0.01 Phosphatidyl 1D myo 4 inositol yeast specific → ADP + H+ + 0.01 1 Phosphatidyl D myo inositol 4 5 bisphosphate yeast specific | cytosol | - | MSS4 | -
1 phosphatidylinositol 4 5 bisphosphate 5 phosphatase  yeast specific | H2O + 0.01 1 Phosphatidyl D myo inositol 4 5 bisphosphate yeast specific → Phosphate + 0.01 Phosphatidyl 1D myo 4 inositol yeast specific | cytosol | - | INP52 or INP53 or INP54 or INP51 | -
1 phosphatidylinositol 4 5 bisphosphate phosphodiesterase  yeast specific | H2O + 0.01 1 Phosphatidyl D myo inositol 4 5 bisphosphate yeast specific → 0.01 1 2 Diacylglycerol yeast specific + H+ + 1D myo Inositol 1 4 5 trisphosphate | cytosol | - | PLC1 | -
Phosphatidylserine synthase  yeast specific | 0.01 CDPdiacylglycerol yeast specific + L-Serine ⇌ CMP + H+ + 0.01 Phosphatidylserine yeast specific | cytosol | - | CHO1 | -
Phosphatidate kinase  yeast specific | ATP + 0.01 Phosphatidate yeast specific → ADP + 0.01 Diacylglycerol pyrophosphate yeast specific | cytosol | - | - | -
Lipid phosphate phosphatase  yeast specific | 0.01 Diacylglycerol pyrophosphate yeast specific + H2O → H+ + 0.01 Phosphatidate yeast specific + Phosphate | cytosol | - | DPP1 or LPP1 | -
Glycerol 3 phosphate acyltransferase  glycerone phosphate   yeast specific | 0.02 Decanoyl-CoA (n-C10:0CoA) + 0.06 Dodecanoyl-CoA (n-C12:0CoA) + Dihydroxyacetone phosphate + 0.17 Hexadecenoyl-CoA (n-C16:1CoA) + 0.09 Octadecynoyl CoA n C182CoA + 0.24 Octadecenoyl-CoA (n-C18:1CoA) + 0.27 Palmitoyl-CoA (n-C16:0CoA) + 0.05 Stearoyl-CoA (n-C18:0CoA) + 0.1 Tetradecanoyl-CoA (n-C14:0CoA) → 0.01 1 Acyl glycerone 3 phosphate yeast specific + CoA | cytosol | - | GPT2 or SCT1 | -
Acyldihydroxyacetonephosphate reductase  yeast specific | 0.01 1 Acyl glycerone 3 phosphate yeast specific + H+ + NADPH → 0.01 1 Acyl sn glycerol 3 phosphate + NADP+ | cytosol | - | AYR1 | -
Lyso phosphatidylcholine acyltransferase acyltransferase  yeast specific | 0.01 1 Acyl sn glycerol 3 phosphocholine yeast specific + 0.02 Decanoyl-CoA (n-C10:0CoA) + 0.06 Dodecanoyl-CoA (n-C12:0CoA) + 0.17 Hexadecenoyl-CoA (n-C16:1CoA) + 0.09 Octadecynoyl CoA n C182CoA + 0.24 Octadecenoyl-CoA (n-C18:1CoA) + 0.27 Palmitoyl-CoA (n-C16:0CoA) + 0.05 Stearoyl-CoA (n-C18:0CoA) + 0.1 Tetradecanoyl-CoA (n-C14:0CoA) → CoA + 0.01 Phosphatidylcholine yeast specific | cytosol | - | TAZ1 | -
Inositol 1 4 5 triphosphate 6 kinase  nucleus | ATP + 1D myo Inositol 1 4 5 trisphosphate → ADP + H+ + 1D myo Inositol 1 4 5 6 tetrakisphosphate | nucleus | - | ARG82 | -
Inositol 1 4 5 6  tetrakisphosphate 3 kinase  nucleus | ATP + 1D myo Inositol 1 4 5 6 tetrakisphosphate → ADP + H+ + 1D myo Inositol 1 3 4 5 6 pentakisphosphate | nucleus | - | ARG82 | -
Inositol 1 3 4 5 6 pentakisphosphate 2 kinase  nuclear | ATP + 1D myo Inositol 1 3 4 5 6 pentakisphosphate → ADP + H+ + Myo-Inositol hexakisphosphate | nucleus | - | IPK1 | -
Inositol 1 4 5 trisphosphate 3 kinase  nucleus | ATP + 1D myo Inositol 1 4 5 trisphosphate → ADP + H+ + 1D myo Inositol 1 3 4 5 tetrakisphosphate | nucleus | - | ARG82 | -
Inositol 1 3 4 5 triphosphate 6 kinase  nucleus | ATP + 1D myo Inositol 1 3 4 5 tetrakisphosphate → ADP + H+ + 1D myo Inositol 1 3 4 5 6 pentakisphosphate | nucleus | - | ARG82 | -
Myo Inositol 1 phosphate synthase | D-Glucose 6-phosphate → 1D-myo-Inositol 1-phosphate | cytosol | 5.5.1.4 | INO1 | -
Myo-inositol 1-phosphatase | H2O + 1D-myo-Inositol 1-phosphate → Myo-Inositol + Phosphate | cytosol | 3.1.3.25 | INM1 | -
Phosphatidylinositol 4 kinase  nuclear  yeast specifc | ATP + 0.01 Phosphatidyl 1D myo inositol yeast specific → ADP + H+ + 0.01 Phosphatidyl 1D myo 4 inositol yeast specific | nucleus | - | PIK1 | -
Phosphatidylserine decarboxylase  yeast specific  Golgi | H+ + 0.01 Phosphatidylserine yeast specific → CO2 + 0.01 Phosphatidylethanolamine yeast specific | golgi apparatus | - | PSD2 | -
Phosphatidylserine decarboxylase  yeast specific  vacuolar | H+ + 0.01 Phosphatidylserine yeast specific → CO2 + 0.01 Phosphatidylethanolamine yeast specific | vacuole | - | PSD2 | -

Genes: SLC1, AYR1, PGS1, PCT1, CRD1, CKI1, CPT1, EPT1, LPP1, DPP1, CDS1, EKI1, GPT2, SCT1, TAZ1, OPI3, IPK1, ARG82, INM1, INO1, ECT1, CHO2, INP52, INP53, SAC1, FAB1, INP54, INP51, PLC1, MSS4, TOR2, VPS34, TOR1, PIK1, STT4, PIS1, PSD2, PSD1, CHO1

Subsystem: Phospholipid Biosynthesis